CCDC142 (Homo sapiens): relations recorded in Comparative Toxicogenomics Database

CCDC142 is affected by (+)-catechin [PMID 24763279]; 2,3,7,8-tetrachlorodibenzodioxine [PMID 20106945, 33387578]; N(alpha)-methyl-L-tryptophan [PMID 31054353]; acrylamide [PMID 32763439]; aflatoxin B1 [PMID 27153756]; benzo[a]pyrene [PMID 20106945, 27901495]; cannabidiol [PMID 33244087]; copper(II) sulfate [PMID 19549813]; cyclosporin A [PMID 20106945, 25562108]; diazinon [PMID 22964155]; disodium selenite [PMID 18175754]; leflunomide [PMID 28988120]; methyl methanesulfonate [PMID 23649840]; urethane [PMID 28818685].